Automatic matches of the figure's words to Homo sapiens gene names (unchecked): DVL2, OAT, PLK1, TCF7, DCT, TFE3, TUBB3, SF3A2, SF3A1

Caption: Pathway analysis. Figures 3-7 represent signaling pathways for 58 focus genes selected from Table 3 by Ingenuity Systems software (Redwood City, CA. The following signaling cascades are shown: JUN, TNF, and CDKN2A signaling cascade affecting: DNA replication; recombination and repair; immune response; and cell cycle (Fig. 3); TGFB1 signaling cascade affecting: cell morphology; cancer; and tumor morphology (Fig. 4); CTNB1 signaling cascade affecting: cell signaling; gene expression; and cell cycle (Fig. 5); INS1/hRAS signaling cascade affecting: carbohydrate metabolism; endocrine disorders; and metabolic disease (Fig. 6); and MYC signaling cascade affecting: viral function; gene expression; and cell Cycle (Fig. 7). Differentiating groups (per Table 3) are overlaid onto the signaling diagrams, and abbreviated: FU, fungal; FI, fish oil; CO, combination diet. When CO was the differentiating group, absolute differences between FU and FI are indicated. Intracellular location of focus genes (subscripts) are annotated: C, cytoplasm; E, extracellular; N, nucleus; P, plasma membrane; U, unknown. Major canonical functional/signaling categories associated with genes in the figures identified by the software, are shown in yellow boxes.
Paper: How dietary arachidonic- and docosahexaenoic- acid rich oils differentially affect the murine hepatic transcriptome. Alvin Berger, et al. Lipids Health Dis. 2006;5:10-10. PMC1479345, F5
Pathway figure: How dietary arachidonic- and docosahexaenoic- acid rich oils differentially affect the murine hepatic transcriptome
